Ortholog: transcriptional regulatory protein UME6
KEGG ortholog K09243
Symbol: UME6

Pathways
* Meiosis - yeast (map04113)
* Autophagy - yeast (map04138)
* Mitophagy - yeast (map04139)

Functional classification
* KEGG Orthology (KO) > Brite Hierarchies > Protein families: genetic information processing > Transcription factors
* Transcription factors > Eukaryotic type > Zinc finger > Cys6 metabolic regulators in fungi

Genes in model organisms
* Saccharomyces cerevisiae (budding yeast): UME6

References
* Strich R et al. UME6 is a key regulator of nitrogen repression and meiotic development. Genes Dev 8:796-810 (1994) PMID:7926768
* Vershon AK and Pierce M. Transcriptional regulation of meiosis in yeast. Curr Opin Cell Biol 12:334-9 (2000) doi:10.1016/S0955-0674(00)00104-6
